ModelSEED biochemistry: EC 1.19.6

4 reactions.

Reduced flavodoxin:dinitrogen oxidoreductase (ATP-hydrolysing) (rxn06875): ATP [inside] + 6 H+ [outside] + N2 [inside] + 6 Reduced flavodoxin [outside] <=> ADP [inside] + Phosphate [outside] + 2 NH3 [outside] + 6 Oxidized flavodoxin [inside]. EC 1.19.6.1; not balanced as written (CPDFORMERROR)
Reduced flavodoxin:dinitrogen oxidoreductase (ATP-hydrolysing) (rxn15526): H2O + ATP + N2 + 6 Reduced flavodoxin <=> ADP + Phosphate + 2 NH3 + 6 Oxidized flavodoxin. EC 1.19.6.1; KEGG R05186; not balanced as written (CPDFORMERROR)
reduced flavodoxin:dinitrogen oxidoreductase (ATP-hydrolysing) (rxn20288): H2O + ATP + 7 H+ + N2 + 6 Reduced-flavodoxins <=> ADP + Phosphate + 2 NH3 + 6 Oxidized-flavodoxins. EC 1.19.6.1; MetaCyc NITROGENASE-FLAVODOXIN-RXN; also called nitrogenase (flavodoxin); not balanced as written (CI:-6)
unnamed reaction (rxn46323): 16 H2O + 16 ATP + N2 + 4 Reduced-flavodoxins <=> 16 ADP + 16 Phosphate + 2 NH3 + 6 H+ + H2 + 4 Oxidized-flavodoxins. EC 1.19.6.1; MetaCyc NITROGENASE-FLAVODOXIN-RXN; not balanced as written (CI:-8)